TUBGCP3 (tubulin, gamma complex associated protein 3)
Signalling relations curated in SPIKE. Organism: Homo sapiens.

Member of: Tubulin gamma (family)
Interacts with: TUBG1 (IP) [PMID 16189514]; TUBG2 (IP) [PMID 16189514]